MNXR184597: reaction in the MetaNetX namespace

Reaction: omega-hydroxy-3,7,11,15-tetramethyl-hexadecanoate (MNXM147246) + 2 Oxidized-ferredoxins (MNXM588581) + H2O (WATER) = 2 H(+) (MNXM1) + 2 Reduced-ferredoxins (MNXM681091) + 3,7,11,15-tetramethylhexadecanoate (MNXM731141) + O2 (MNXM735438)
Mass and charge balanced.

The same reaction in each source database:
- ModelSEED rxn42415: O2 + 2 H+ + Phytanate + 2 Reduced-ferredoxins = H2O + 2 Oxidized-ferredoxins + 16-hydroxy-3,7,11,15-tetramethylhexadecanoate
